Organism: Saccharomyces cerevisiae S288C
Source: YeastCyc 27.5

Reactions in order:
1. thiamine diphosphate + ATP => thiamine triphosphate + ADP (EC 2.7.4.15)
   enzyme: thiamine diphosphate kinase, gene not recorded; activated by Mg2+; evidence: experimental, PMID 3034239
   follows step 2
2. H2O + thiamine triphosphate => H+ + phosphate + thiamine diphosphate (EC 3.6.1.28)
   no enzyme is linked to this step in the database

The pathway described above is: thiamin triphosphate metabolism

Identifier: PWY-7369
Pathway class: Metabolite Interconversion
Linked pathways: thiamine diphosphate -> thiamine diphosphate biosynthesis IV (eukaryotes)
Evidence: experimental
References: PMID 18161008, 19490098, 8114078, 14769791, 18215312, 23323214, 3026493, 3039089, 17334376, 13111284, 22449018, 3034239, 24021036

Summary:
Thiamine (vitamin B1) is an essential molecule that is required in all living organisms but is only produced in prokaryotes, yeasts and plants. The biosynthesis of thiamine and its biological active derivate thiamine diphosphate is complex and can be achieved via different pathways in the various organisms (for instances see thiamine diphosphate biosynthesis I (E. coli) thiamine diphosphate biosynthesis IV (eukaryotes) thiamin salvage IV) [PMID 18161008, 22449018]|. Besides thiamine and it's well characterized diphosphorylated derivative three more thiaminephosphates have been shown to exist, i.e. thiamine phosphate, thiamine triphosphate and adenosine thiamine triphosphate [PMID 17334376, 19490098]. 

Although thiamine triphosphate is found in most cells across all kingdoms its biosynthesis and biological role has only been partially elucidated and remains to be researched in more detail [PMID 12943234]. There is only insufficient knowledge about the biological role of thiamine triphosphate. It appears that unlike thiamine diphosphate, thiamine triphosphate does not act as an coenzyme but has been shown to be involved in the activation of anion channels and protein phosphorylation in vertebrates and acting as mediator (alarmone) in signaling pathways, e.g. under stress conditions like amino acid starvation in bacteria [PMID 19490098, 14769791, 18215312, 8114078].

Thiamine triphosphate has also been found in Saccharomyces cerevisiae [PMID 13111284] and its biosynthesis studied [PMID 3034239]. The corresponding enzyme, i.e. thiamine diphosphate kinase catalyzing the transfer of a phosphor from ATP to thiamine diphosphate yielding thiamine triphosphate and ADP has been isolated and biochemically characterized in Saccharomyces cerevisiae but its coding gene has not been identified yet. Although the oligomeric nature of the protein could be demonstrated the correct number and molecular weight of the subunits remains to be verified [PMID 3034239]. In contrast to the finding in yeast the bacterial biosynthetic route to thiamine triphosphate originates from thiamine diphosphate and phosphate, a reaction which appears to be fueled by the chemiosmotic force of the respiratory chain [PMID 23323214]. The reverse reaction from thiamine triphosphate to thiamine diphosphate catalyzed by a thiamine triphosphatase has been shown to exist in bacteria [PMID 3026493, 3039089] and vertebrates [PMID 4335862] (reviewed in [PMID 24021036]) but reminds to be demonstrated in yeast.
